EC 2.7.1.130: tetraacyldisaccharide 4'-kinase

Other names: lipid-A 4'-kinase
Class: Transferases (EC 2.-.-.-) > Transferring phosphorus-containing groups (EC 2.7.-.-) > Phosphotransferases with an alcohol group as acceptor (EC 2.7.1.-)
Reaction catalysed:
- a lipid A disaccharide + ATP = a lipid IVA + ADP + H(+)
Rhea reactions: lipid A disaccharide (E. coli) + ATP = lipid IVA (E. coli) + ADP + H(+) (RHEA:20700); a lipid A disaccharide + ATP = a lipid IVA + ADP + H(+) (RHEA:67840)
Comments:
- Involved with EC 2.3.1.129 and 2.4.1.182 in the biosynthesis of the phosphorylated glycolipid, lipid A, in the outer membrane of Gram-negative bacteria.
Pathways recorded on its proteins:
- Glycolipid biosynthesis; lipid IV(A) biosynthesis; lipid IV(A) from (3R)-3-hydroxytetradecanoyl-[acyl-carrier-protein] and UDP-N-acetyl-alpha-D-glucosamine (376)

Swiss-Prot proteins (376 in 376 organisms):
- Acidithiobacillus ferrooxidans (strain ATCC 23270 / DSM 14882 / CIP 104768 / NCIMB 8455) (Ferrobacillus ferrooxidans (strain ATCC 23270)): lpxK (B7J512)
- Acidithiobacillus ferrooxidans (strain ATCC 53993 / BNL-5-31) (Leptospirillum ferrooxidans (ATCC 53993)): lpxK (B5EMX2)
- Acidovorax ebreus (strain TPSY) (Diaphorobacter sp. (strain TPSY)): lpxK (B9MI83)
- Acidovorax sp. (strain JS42): lpxK (A1W892)
- Actinobacillus pleuropneumoniae serotype 3 (strain JL03): lpxK (B0BQL1)
- Actinobacillus pleuropneumoniae serotype 5b (strain L20): lpxK (A3N1S8)
- Actinobacillus pleuropneumoniae serotype 7 (strain AP76): lpxK (B3H250)
- Actinobacillus succinogenes (strain ATCC 55618 / DSM 22257 / CCUG 43843 / 130Z): lpxK (A6VQ32)
- Aeromonas hydrophila subsp. hydrophila (strain ATCC 7966 / DSM 30187 / BCRC 13018 / CCUG 14551 / JCM 1027 / KCTC 2358 / NCIMB 9240 / NCTC 8049): lpxK (A0KLY1)
- Aeromonas salmonicida (strain A449): lpxK (A4SL68)
- Afipia carboxidovorans (strain ATCC 49405 / DSM 1227 / KCTC 32145 / OM5) (Oligotropha carboxidovorans): lpxK (B6JIX8)
- Agrobacterium fabrum (strain C58 / ATCC 33970) (Agrobacterium tumefaciens (strain C58)): lpxK (Q8UHI5)
- Albidiferax ferrireducens (strain ATCC BAA-621 / DSM 15236 / T118) (Rhodoferax ferrireducens): lpxK (Q21TN9)
- Alcanivorax borkumensis (strain ATCC 700651 / DSM 11573 / NCIMB 13689 / SK2): lpxK (Q0VQP4)
- Aliarcobacter butzleri (strain RM4018) (Arcobacter butzleri): lpxK (A8EU81)
- Aliivibrio fischeri (strain ATCC 700601 / ES114) (Vibrio fischeri): lpxK (Q5E0F1)
- Aliivibrio fischeri (strain MJ11) (Vibrio fischeri): lpxK (B5ETK5)
- Aliivibrio salmonicida (strain LFI1238) (Vibrio salmonicida (strain LFI1238)): lpxK (B6ES04)
- Alkalilimnicola ehrlichii (strain ATCC BAA-1101 / DSM 17681 / MLHE-1): lpxK (Q0A8Q4)
- Anaeromyxobacter dehalogenans (strain 2CP-C): lpxK (Q2IL55)
- Anaeromyxobacter dehalogenans (strain ATCC BAA-258 / DSM 21875 / 2CP-1): lpxK (B8JE66)
- Anaeromyxobacter sp. (strain Fw109-5): lpxK (A7HDI5)
- Anaeromyxobacter sp. (strain K): lpxK (B4UHQ4)
- Aquifex aeolicus (strain VF5): lpxK (O67572)
- Arabidopsis thaliana (Mouse-ear cress): LPXK (Q8LEA0)
- Aromatoleum aromaticum (strain DSM 19018 / LMG 30748 / EbN1) (Azoarcus sp. (strain EbN1)): lpxK (Q5P108)
- Azoarcus olearius: lpxK (A1K5I2)
- Azorhizobium caulinodans (strain ATCC 43989 / DSM 5975 / JCM 20966 / LMG 6465 / NBRC 14845 / NCIMB 13405 / ORS 571): lpxK (A8I6A3)
- Azotobacter vinelandii (strain DJ / ATCC BAA-1303): lpxK (C1DR19)
- Bacteroides fragilis (strain ATCC 25285 / DSM 2151 / CCUG 4856 / JCM 11019 / LMG 10263 / NCTC 9343 / Onslow / VPI 2553 / EN-2): lpxK (Q5LAA4)
- Bacteroides fragilis (strain YCH46): lpxK (Q64QN6)
- Bacteroides thetaiotaomicron (strain ATCC 29148 / DSM 2079 / JCM 5827 / CCUG 10774 / NCTC 10582 / VPI-5482 / E50): lpxK (Q8A6K1)
- Bartonella bacilliformis (strain ATCC 35685 / KC583 / Herrer 020/F12,63): lpxK (A1UU03)
- Bartonella henselae (strain ATCC 49882 / DSM 28221 / CCUG 30454 / Houston 1) (Rochalimaea henselae): lpxK (Q6G4R6)
- Bartonella quintana (strain Toulouse) (Rochalimaea quintana): lpxK (Q6G0J6)
- Bartonella tribocorum (strain DSM 28219 / CCUG 45778 / CIP 105476 / IBS 506): lpxK (A9IN76)
- Bdellovibrio bacteriovorus (strain ATCC 15356 / DSM 50701 / NCIMB 9529 / HD100): lpxK (Q6MMX4)
- Blochmanniella floridana: lpxK (Q7VR45)
- Blochmanniella pennsylvanica (strain BPEN): lpxK (Q492T0)
- Bordetella avium (strain 197N): lpxK (Q2KZE8)
- Bordetella bronchiseptica (strain ATCC BAA-588 / NCTC 13252 / RB50) (Alcaligenes bronchisepticus): lpxK (Q7WKU5)
- Bordetella parapertussis (strain 12822 / ATCC BAA-587 / NCTC 13253): lpxK (Q7W7F7)
- Bordetella pertussis (strain Tohama I / ATCC BAA-589 / NCTC 13251): lpxK (Q7VVB2)
- Bordetella petrii (strain ATCC BAA-461 / DSM 12804 / CCUG 43448 / CIP 107267 / Se-1111R): lpxK (A9IQ28)
- Bradyrhizobium diazoefficiens (strain JCM 10833 / BCRC 13528 / IAM 13628 / NBRC 14792 / USDA 110): lpxK (Q89DC5)
- Bradyrhizobium sp. (strain BTAi1 / ATCC BAA-1182): lpxK (A5ECK7)
- Bradyrhizobium sp. (strain ORS 278): lpxK (A4Z0S1)
- Brucella abortus (strain 2308): lpxK (Q2YIH4)
- Brucella abortus (strain S19): lpxK (B2SD13)
- Brucella abortus biovar 1 (strain 9-941): lpxK (Q579M9)
- Brucella anthropi (strain ATCC 49188 / DSM 6882 / CCUG 24695 / JCM 21032 / LMG 3331 / NBRC 15819 / NCTC 12168 / Alc 37) (Ochrobactrum anthropi): lpxK (A6X3F1)
- Brucella canis (strain ATCC 23365 / NCTC 10854 / RM-666): lpxK (A9MDX1)
- Brucella melitensis biotype 1 (strain ATCC 23456 / CCUG 17765 / NCTC 10094 / 16M): lpxK (P65325)
- Brucella melitensis biotype 2 (strain ATCC 23457): lpxK (C0RKF4)
- Brucella ovis (strain ATCC 25840 / 63/290 / NCTC 10512): lpxK (A5VTV9)
- Brucella suis (strain ATCC 23445 / NCTC 10510): lpxK (A9WXS0)
- Brucella suis biovar 1 (strain 1330): lpxK (P65326)
- Burkholderia ambifaria (strain ATCC BAA-244 / DSM 16087 / CCUG 44356 / LMG 19182 / AMMD) (Burkholderia cepacia (strain AMMD)): lpxK (Q0BCH4)
- Burkholderia ambifaria (strain MC40-6): lpxK (B1YVD7)
- Burkholderia cenocepacia (strain ATCC BAA-245 / DSM 16553 / LMG 16656 / NCTC 13227 / J2315 / CF5610) (Burkholderia cepacia (strain J2315)): lpxK (B4E9F8)
- Burkholderia cenocepacia (strain HI2424): lpxK (A0K9W8)
- Burkholderia lata (strain ATCC 17760 / DSM 23089 / LMG 22485 / NCIMB 9086 / R18194 / 383): lpxK (Q39DJ6)
- Burkholderia multivorans (strain ATCC 17616 / 249): lpxK (A9AGK4)
- Burkholderia orbicola (strain AU 1054): lpxK (Q1BU69)
- Burkholderia orbicola (strain MC0-3): lpxK (B1JXF5)
- Burkholderia pseudomallei (strain 1710b): lpxK (Q3JVA8)
- Burkholderia pseudomallei (strain K96243): lpxK (Q63WL3)
- Burkholderia thailandensis (strain ATCC 700388 / DSM 13276 / CCUG 48851 / CIP 106301 / E264): lpxK (Q2T0K1)
- Burkholderia vietnamiensis (strain G4 / LMG 22486) (Burkholderia cepacia (strain R1808)): lpxK (A4JH77)
- Campylobacter concisus (strain 13826): lpxK (A8Z6M1)
- Campylobacter jejuni (strain RM1221): lpxK (Q5HUY1)
- Campylobacter jejuni subsp. doylei (strain ATCC BAA-1458 / RM4099 / 269.97): lpxK (A7H438)
- Campylobacter jejuni subsp. jejuni serotype O:2 (strain ATCC 700819 / NCTC 11168): lpxK (Q9PPA9)
- Campylobacter jejuni subsp. jejuni serotype O:23/36 (strain 81-176): lpxK (A1VZF9)
- Campylobacter jejuni subsp. jejuni serotype O:6 (strain 81116 / NCTC 11828): lpxK (A8FLM4)
- Caulobacter sp. (strain K31): lpxK (B0T114)
- Caulobacter vibrioides (strain ATCC 19089 / CIP 103742 / CB 15) (Caulobacter crescentus): lpxK (P58184)
- Caulobacter vibrioides (strain NA1000 / CB15N) (Caulobacter crescentus): lpxK (B8GYH3)
- Cereibacter sphaeroides (strain ATCC 17023 / DSM 158 / JCM 6121 / CCUG 31486 / LMG 2827 / NBRC 12203 / NCIMB 8253 / ATH 2.4.1.) (Rhodobacter sphaeroides): lpxK (Q3J6I0)
- Cereibacter sphaeroides (strain ATCC 17025 / ATH 2.4.3) (Rhodobacter sphaeroides): lpxK (A4WNK8)
- Cereibacter sphaeroides (strain ATCC 17029 / ATH 2.4.9) (Rhodobacter sphaeroides): lpxK (A3PFW7)
- Cereibacter sphaeroides (strain KD131 / KCTC 12085) (Rhodobacter sphaeroides): lpxK (B9KR99)
- Chelativorans sp. (strain BNC1): lpxK (Q11L82)
- Chlamydia abortus (strain DSM 27085 / S26/3) (Chlamydophila abortus): lpxK (Q5L6Q2)
- Chlamydia caviae (strain ATCC VR-813 / DSM 19441 / 03DC25 / GPIC) (Chlamydophila caviae): lpxK (Q824D6)
- Chlamydia muridarum (strain MoPn / Nigg): lpxK (Q9PJZ4)
- Chlamydia pneumoniae (Chlamydophila pneumoniae): lpxK (Q9Z823)
- Chlamydia trachomatis serovar D (strain ATCC VR-885 / DSM 19411 / UW-3/Cx): lpxK (O84407)
- Chlorobaculum parvum (strain DSM 263 / NCIMB 8327) (Chlorobium vibrioforme subsp. thiosulfatophilum): lpxK (B3QLP5)
- Chlorobaculum tepidum (strain ATCC 49652 / DSM 12025 / NBRC 103806 / TLS) (Chlorobium tepidum): lpxK (Q8KBV6)
- Chlorobium chlorochromatii (strain CaD3): lpxK (Q3AU78)
- Chlorobium limicola (strain DSM 245 / NBRC 103803 / 6330): lpxK (B3EG23)
- Chlorobium luteolum (strain DSM 273 / BCRC 81028 / 2530) (Pelodictyon luteolum): lpxK (Q3B2C2)
- Chlorobium phaeobacteroides (strain DSM 266 / SMG 266 / 2430): lpxK (A1BDV6)
- Chlorobium phaeovibrioides (strain DSM 265 / 1930) (Prosthecochloris vibrioformis (strain DSM 265)): lpxK (A4SG46)
- Chromobacterium violaceum (strain ATCC 12472 / DSM 30191 / JCM 1249 / CCUG 213 / NBRC 12614 / NCIMB 9131 / NCTC 9757 / MK): lpxK (Q7NSS4)
- Citrobacter koseri (strain ATCC BAA-895 / CDC 4225-83 / SGSC4696): lpxK (A8AIG6)
- Colwellia psychrerythraea (strain 34H / ATCC BAA-681) (Vibrio psychroerythus): lpxK (Q483B5)
- Coxiella burnetii (strain CbuG_Q212) (Coxiella burnetii (strain Q212)): lpxK (B6J0K1)
- Coxiella burnetii (strain CbuK_Q154) (Coxiella burnetii (strain Q154)): lpxK (B6J6T1)
- Coxiella burnetii (strain Dugway 5J108-111): lpxK (A9KFL0)
- Coxiella burnetii (strain RSA 331 / Henzerling II): lpxK (A9ND59)
- Coxiella burnetii (strain RSA 493 / Nine Mile phase I): lpxK (Q83D83)
- Cronobacter sakazakii (strain ATCC BAA-894) (Enterobacter sakazakii): lpxK (A7MET8)
- Cupriavidus metallidurans (strain ATCC 43123 / DSM 2839 / NBRC 102507 / CH34) (Ralstonia metallidurans): lpxK (Q1LR05)
- Cupriavidus necator (strain ATCC 17699 / DSM 428 / KCTC 22496 / NCIMB 10442 / H16 / Stanier 337) (Ralstonia eutropha): lpxK (Q0KE17)
- Cupriavidus pinatubonensis (strain JMP 134 / LMG 1197) (Cupriavidus necator (strain JMP 134)): lpxK (Q475F8)
- Cytophaga hutchinsonii (strain ATCC 33406 / DSM 1761 / CIP 103989 / NBRC 15051 / NCIMB 9469 / D465): lpxK (Q11U43)
- Dechloromonas aromatica (strain RCB): lpxK (Q47B43)
- Delftia acidovorans (strain DSM 14801 / SPH-1): lpxK (A9BWI4)
- Desulfatibacillum aliphaticivorans: lpxK (B8F928)
- Desulfotalea psychrophila (strain LSv54 / DSM 12343): lpxK (Q6ALV8)
- Dichelobacter nodosus (strain VCS1703A): lpxK (A5EYE3)
- Dinoroseobacter shibae (strain DSM 16493 / NCIMB 14021 / DFL 12): lpxK (A8LJV4)
- Ectopseudomonas mendocina (strain ymp) (Pseudomonas mendocina): lpxK (A4XSR2)
- Edwardsiella ictaluri (strain 93-146): lpxK (C5BAE1)
- Elusimicrobium minutum (strain Pei191): lpxK (B2KC48)
- Enterobacter sp. (strain 638): lpxK (A4W8T4)
- Erwinia tasmaniensis (strain DSM 17950 / CFBP 7177 / CIP 109463 / NCPPB 4357 / Et1/99): lpxK (B2VC73)
- Escherichia coli (strain 55989 / EAEC): lpxK (B7LE13)
- Escherichia coli (strain ATCC 8739 / DSM 1576 / NBRC 3972 / NCIMB 8545 / WDCM 00012 / Crooks): lpxK (B1IW16)
- Escherichia coli (strain K12 / DH10B): lpxK (B1X855)
- Escherichia coli (strain K12 / MC4100 / BW2952): lpxK (C4ZQ41)
- Escherichia coli (strain K12): lpxK (P27300)
- Escherichia coli (strain SE11): lpxK (B6I8Y7)
- Escherichia coli (strain SMS-3-5 / SECEC): lpxK (B1LJU8)
- Escherichia coli (strain UTI89 / UPEC): lpxK (Q1RDU3)
- Escherichia coli O127:H6 (strain E2348/69 / EPEC): lpxK (B7UN01)
- Escherichia coli O139:H28 (strain E24377A / ETEC): lpxK (A7ZK04)
- Escherichia coli O157:H7: lpxK (Q8XDH0)
- Escherichia coli O157:H7 (strain EC4115 / EHEC): lpxK (B5YT49)
- Escherichia coli O17:K52:H18 (strain UMN026 / ExPEC): lpxK (B7NAR4)
- Escherichia coli O1:K1 / APEC: lpxK (A1A9J2)
- Escherichia coli O45:K1 (strain S88 / ExPEC): lpxK (B7MHM4)
- Escherichia coli O6:K15:H31 (strain 536 / UPEC): lpxK (Q0TJD8)
- Escherichia coli O7:K1 (strain IAI39 / ExPEC): lpxK (B7NM59)
- Escherichia coli O8 (strain IAI1): lpxK (B7M844)
- Escherichia coli O81 (strain ED1a): lpxK (B7MS30)
- Escherichia coli O9:H4 (strain HS): lpxK (A7ZYL7)
- Escherichia fergusonii (strain ATCC 35469 / DSM 13698 / CCUG 18766 / IAM 14443 / JCM 21226 / LMG 7866 / NBRC 102419 / NCTC 12128 / CDC 0568-73): lpxK (B7LN77)
- Flavobacterium johnsoniae (strain ATCC 17061 / DSM 2064 / JCM 8514 / BCRC 14874 / CCUG 350202 / NBRC 14942 / NCIMB 11054 / UW101) (Cytophaga johnsonae): lpxK (A5FNE6)
- Flavobacterium psychrophilum (strain ATCC 49511 / DSM 21280 / CIP 103535 / JIP02/86): lpxK (A6GZM3)
- Francisella novicida: lpxK (Q47909)
- Francisella philomiragia subsp. philomiragia (strain ATCC 25017 / CCUG 19701 / FSC 153 / O#319-036): lpxK (B0TWX8)
- Francisella tularensis subsp. holarctica (strain FTNF002-00 / FTA): lpxK (A7NE36)
- Francisella tularensis subsp. holarctica (strain LVS): lpxK (Q2A1V0)
- Francisella tularensis subsp. holarctica (strain OSU18): lpxK (Q0BKJ4)
- Francisella tularensis subsp. mediasiatica (strain FSC147): lpxK (B2SF15)
- Francisella tularensis subsp. novicida (strain ATCC 15482 / CCUG 33449 / U112): lpxK (A0Q8A0)
- Francisella tularensis subsp. tularensis (strain FSC 198): lpxK (Q14JW5)
- Francisella tularensis subsp. tularensis (strain SCHU S4 / Schu 4): lpxK (Q5NIG2)
- Francisella tularensis subsp. tularensis (strain WY96-3418): lpxK (A4IW67)
- Geobacter metallireducens (strain ATCC 53774 / DSM 7210 / GS-15): lpxK (Q39T52)
- Geobacter sp. (strain M21): lpxK (C6E5B2)
- Geobacter sulfurreducens (strain ATCC 51573 / DSM 12127 / PCA): lpxK (Q74AU2)
- Geotalea uraniireducens (strain Rf4) (Geobacter uraniireducens): lpxK (A5G6H1)
- Gillisella ampelina (strain ATCC BAA-846 / DSM 112012 / S4) (Agrobacterium vitis): lpxK (B9JSD8)
- Gluconacetobacter diazotrophicus (strain ATCC 49037 / DSM 5601 / CCUG 37298 / CIP 103539 / LMG 7603 / PAl5): lpxK (A9H0Y0)
- Gluconobacter oxydans (strain 621H) (Gluconobacter suboxydans): lpxK (Q5FPH6)
- Haemophilus ducreyi (strain 35000HP / ATCC 700724): lpxK (Q7VP80)
- Haemophilus influenzae (strain 86-028NP): lpxK (Q4QPI5)
- Haemophilus influenzae (strain ATCC 51907 / DSM 11121 / KW20 / Rd): lpxK (P44491)
- Haemophilus influenzae (strain PittEE): lpxK (A5UB80)
- Hahella chejuensis (strain KCTC 2396): lpxK (Q2SIN4)
- Halorhodospira halophila (strain DSM 244 / SL1) (Ectothiorhodospira halophila (strain DSM 244 / SL1)): lpxK (A1WWF8)
- Halothermothrix orenii (strain H 168 / OCM 544 / DSM 9562): lpxK (B8CZC3)
- Hamiltonella defensa subsp. Acyrthosiphon pisum (strain 5AT): lpxK (C4K356)
- Helicobacter acinonychis (strain Sheeba): lpxK (Q17X64)
- Helicobacter pylori (strain ATCC 700392 / 26695) (Campylobacter pylori): lpxK (O25095)
- Helicobacter pylori (strain HPAG1): lpxK (Q1CUH3)
- Helicobacter pylori (strain J99 / ATCC 700824) (Campylobacter pylori J99): lpxK (Q9ZMB1)
- Herminiimonas arsenicoxydans: lpxK (A4G7Y1)
- Histophilus somni (strain 129Pt) (Haemophilus somnus): lpxK (Q0I2X7)
- Histophilus somni (strain 2336) (Haemophilus somnus): lpxK (B0UT77)
- Hydrogenovibrio crunogenus (strain DSM 25203 / XCL-2) (Thiomicrospira crunogena): lpxK (Q31H20)
- Hyphomonas neptunium (strain ATCC 15444): lpxK (Q0C4B4)
- Idiomarina loihiensis (strain ATCC BAA-735 / DSM 15497 / L2-TR): lpxK (Q5QU37)
- Jannaschia sp. (strain CCS1): lpxK (Q28VE6)
- Janthinobacterium sp. (strain Marseille) (Minibacterium massiliensis): lpxK (A6T172)
- Klebsiella pneumoniae subsp. pneumoniae (strain ATCC 700721 / MGH 78578): lpxK (A6T707)
- Koribacter versatilis (strain Ellin345): lpxK (Q1IHD2)
- Legionella pneumophila (strain Corby): lpxK (A5ICX5)
- Legionella pneumophila (strain Lens): lpxK (Q5WVN3)
- Legionella pneumophila (strain Paris): lpxK (Q5X499)
- Legionella pneumophila subsp. pneumophila (strain Philadelphia 1 / ATCC 33152 / DSM 7513): lpxK (Q5ZUI0)
- Leptospira biflexa serovar Patoc (strain Patoc 1 / ATCC 23582 / Paris): lpxK (B0SMC0)
- Leptospira biflexa serovar Patoc (strain Patoc 1 / Ames): lpxK (B0SDY8)
- Leptothrix cholodnii (strain ATCC 51168 / LMG 8142 / SP-6) (Leptothrix discophora (strain SP-6)): lpxK (B1Y6I4)
- Mannheimia succiniciproducens (strain KCTC 0769BP / MBEL55E): lpxK (Q65U20)
- Maricaulis maris (strain MCS10) (Caulobacter maris): lpxK (Q0AS12)
- Mesorhizobium japonicum (strain LMG 29417 / CECT 9101 / MAFF 303099) (Mesorhizobium loti (strain MAFF 303099)): lpxK (P58185)
- Methylibium petroleiphilum (strain ATCC BAA-1232 / LMG 22953 / PM1): lpxK (A2SIQ1)
- Methylobacillus flagellatus (strain ATCC 51484 / DSM 6875 / VKM B-1610 / KT): lpxK (Q1GZI1)
- Methylobacterium nodulans (strain LMG 21967 / CNCM I-2342 / ORS 2060): lpxK (B8IPK9)
- Methylobacterium radiotolerans (strain ATCC 27329 / DSM 1819 / JCM 2831 / NBRC 15690 / NCIMB 10815 / 0-1): lpxK (B1LYS1)
- Methylobacterium sp. (strain 4-46): lpxK (B0UJ62)
- Methylococcus capsulatus (strain ATCC 33009 / NCIMB 11132 / Bath): lpxK (Q60B49)
- Methylorubrum extorquens (strain CM4 / NCIMB 13688) (Methylobacterium extorquens): lpxK (B7KT03)
- Methylorubrum extorquens (strain PA1) (Methylobacterium extorquens): lpxK (A9W6S6)
- Methylorubrum populi (strain ATCC BAA-705 / NCIMB 13946 / BJ001) (Methylobacterium populi): lpxK (B1ZHI5)
- Neisseria gonorrhoeae (strain ATCC 700825 / FA 1090): lpxK (Q5F9Z2)
- Neisseria meningitidis serogroup A / serotype 4A (strain DSM 15465 / Z2491): lpxK (Q9JVE4)
- Neisseria meningitidis serogroup B (strain ATCC BAA-335 / MC58): lpxK (Q9K0D7)
- Neisseria meningitidis serogroup C (strain 053442): lpxK (A9M2V4)
- Neisseria meningitidis serogroup C / serotype 2a (strain ATCC 700532 / DSM 15464 / FAM18): lpxK (A1KST3)
- Nitratidesulfovibrio vulgaris (strain ATCC 29579 / DSM 644 / CCUG 34227 / NCIMB 8303 / VKM B-1760 / Hildenborough) (Desulfovibrio vulgaris): lpxK (Q728Y4)
- Nitratidesulfovibrio vulgaris (strain DSM 19637 / Miyazaki F) (Desulfovibrio vulgaris): lpxK (B8DP49)
- Nitrobacter hamburgensis (strain DSM 10229 / NCIMB 13809 / X14): lpxK (Q1QIN5)
- Nitrobacter winogradskyi (strain ATCC 25391 / DSM 10237 / CIP 104748 / NCIMB 11846 / Nb-255): lpxK (Q3SPI3)
- Nitrosococcus oceani (strain ATCC 19707 / BCRC 17464 / JCM 30415 / NCIMB 11848 / C-107): lpxK (Q3J7R7)
- Nitrosomonas europaea (strain ATCC 19718 / CIP 103999 / KCTC 2705 / NBRC 14298): lpxK (Q82SY2)
- Nitrosomonas eutropha (strain DSM 101675 / C91 / Nm57): lpxK (Q0AEA0)
- Oleidesulfovibrio alaskensis (strain ATCC BAA-1058 / DSM 17464 / G20) (Desulfovibrio alaskensis): lpxK (Q30Y50)
- Parabacteroides distasonis (strain ATCC 8503 / DSM 20701 / CIP 104284 / JCM 5825 / NCTC 11152): lpxK (A6LIV7)
- Paraburkholderia xenovorans (strain LB400): lpxK (Q13US1)
- Paracoccus denitrificans (strain Pd 1222): lpxK (A1B3U2)
- Paramagnetospirillum magneticum (strain ATCC 700264 / AMB-1) (Magnetospirillum magneticum): lpxK (Q2VZS8)
- Parvibaculum lavamentivorans (strain DS-1 / DSM 13023 / NCIMB 13966): lpxK (A7HQR4)
- Pasteurella multocida (strain Pm70): lpxK (Q9CMG8)
- Pectobacterium atrosepticum (strain SCRI 1043 / ATCC BAA-672) (Erwinia carotovora subsp. atroseptica): lpxK (Q6D438)
- Pectobacterium carotovorum subsp. carotovorum (strain PC1): lpxK (C6DFA2)
- Pelagibacter ubique (strain HTCC1062): lpxK (Q4FPB7)
- Pelobacter propionicus (strain DSM 2379 / NBRC 103807 / OttBd1): lpxK (A1ATF5)
- Pelodictyon phaeoclathratiforme (strain DSM 5477 / BU-1): lpxK (B4SDV3)
- Phenylobacterium zucineum (strain HLK1): lpxK (B4REI3)
- Phocaeicola vulgatus (strain ATCC 8482 / DSM 1447 / JCM 5826 / CCUG 4940 / NBRC 14291 / NCTC 11154) (Bacteroides vulgatus): lpxK (A6L0S5)
- Photobacterium profundum (strain SS9): lpxK (Q6LPK7)
- Photorhabdus laumondii subsp. laumondii (strain DSM 15139 / CIP 105565 / TT01) (Photorhabdus luminescens subsp. laumondii): lpxK (Q7N6C5)
- Polaromonas naphthalenivorans (strain CJ2): lpxK (A1VNK5)
- Polaromonas sp. (strain JS666 / ATCC BAA-500): lpxK (Q129C9)
- Polynucleobacter asymbioticus (strain DSM 18221 / CIP 109841 / QLW-P1DMWA-1) (Polynucleobacter necessarius subsp. asymbioticus): lpxK (A4SVJ1)
- Polynucleobacter necessarius subsp. necessarius (strain STIR1): lpxK (B1XTC8)
- Porphyromonas gingivalis (strain ATCC 33277 / DSM 20709 / CIP 103683 / JCM 12257 / NCTC 11834 / 2561): lpxK (B2RIK3)
- Porphyromonas gingivalis (strain ATCC BAA-308 / W83): lpxK (Q7MWH4)
- Proteus mirabilis (strain HI4320): lpxK (B4ET31)
- Pseudoalteromonas atlantica (strain T6c / ATCC BAA-1087): lpxK (Q15UY6)
- Pseudoalteromonas translucida (strain TAC 125): lpxK (Q3IGX6)
- Pseudomonas aeruginosa (strain ATCC 15692 / DSM 22644 / CIP 104116 / JCM 14847 / LMG 12228 / 1C / PRS 101 / PAO1): lpxK (Q9HZM3)
- Pseudomonas aeruginosa (strain LESB58): lpxK (B7V147)
- Pseudomonas aeruginosa (strain UCBPP-PA14): lpxK (Q02PE4)
- Pseudomonas entomophila (strain DSM 28517 / CCUG 61470 / CECT 7985 / L48): lpxK (Q1ID01)
- Pseudomonas fluorescens (strain ATCC BAA-477 / NRRL B-23932 / Pf-5): lpxK (Q4KFT5)
- Pseudomonas fluorescens (strain Pf0-1): lpxK (Q3K8J2)
- Pseudomonas fluorescens (strain SBW25): lpxK (C3JY29)
- Pseudomonas paraeruginosa (strain DSM 24068 / PA7) (Pseudomonas aeruginosa (strain PA7)): lpxK (A6V3B7)
- Pseudomonas putida (strain ATCC 47054 / DSM 6125 / CFBP 8728 / NCIMB 11950 / KT2440): lpxK (Q88LM9)
- Pseudomonas putida (strain ATCC 700007 / DSM 6899 / JCM 31910 / BCRC 17059 / LMG 24140 / F1): lpxK (A5W728)
- Pseudomonas putida (strain GB-1): lpxK (B0KF41)
- Pseudomonas putida (strain W619): lpxK (B1J506)
- Pseudomonas savastanoi pv. phaseolicola (strain 1448A / Race 6) (Pseudomonas syringae pv. phaseolicola (strain 1448A / Race 6)): lpxK (Q48L54)
- Pseudomonas syringae pv. syringae (strain B728a): lpxK (Q4ZVY9)
- Pseudomonas syringae pv. tomato (strain ATCC BAA-871 / DC3000): lpxK (Q87YF5)
- Psychrobacter arcticus (strain DSM 17307 / VKM B-2377 / 273-4): lpxK (Q4FS43)
- Psychrobacter cryohalolentis (strain ATCC BAA-1226 / DSM 17306 / VKM B-2378 / K5): lpxK (Q1QBV9)
- Psychromonas ingrahamii (strain DSM 17664 / CCUG 51855 / 37): lpxK (A1STC8)
- Ralstonia nicotianae (strain ATCC BAA-1114 / GMI1000) (Ralstonia solanacearum): lpxK (Q8XWE4)
- Rhizobium etli (strain ATCC 51251 / DSM 11541 / JCM 21823 / NBRC 15573 / CFN 42): lpxK (Q2KBX9)
- Rhizobium etli (strain CIAT 652): lpxK (B3PRD6)
- Rhizobium johnstonii (strain DSM 114642 / LMG 32736 / 3841) (Rhizobium leguminosarum bv. viciae): lpxK (Q1MKV3)
- Rhizobium leguminosarum bv. trifolii (strain WSM2304): lpxK (B5ZRZ4)
- Rhizobium meliloti (strain 1021) (Ensifer meliloti) (Sinorhizobium meliloti): lpxK (Q92RP7)
- Rhizobium rhizogenes (strain K84 / ATCC BAA-868) (Agrobacterium radiobacter): lpxK (B9JA09)
- Rhodopirellula baltica (strain DSM 10527 / NCIMB 13988 / SH1): lpxK (Q7UNW7)
- Rhodopseudomonas palustris (strain ATCC BAA-98 / CGA009): lpxK (Q6NAM5)
- Rhodopseudomonas palustris (strain BisA53): lpxK (Q07T97)
- Rhodopseudomonas palustris (strain BisB18): lpxK (Q20XB0)
- Rhodopseudomonas palustris (strain BisB5): lpxK (Q131B2)
- Rhodopseudomonas palustris (strain HaA2): lpxK (Q2IYZ6)
- Rhodopseudomonas palustris (strain TIE-1): lpxK (B3QIG6)
- Rhodospirillum centenum (strain ATCC 51521 / SW): lpxK (B6IXD8)
- Rhodospirillum rubrum (strain ATCC 11170 / ATH 1.1.1 / DSM 467 / LMG 4362 / NCIMB 8255 / S1): lpxK (Q2RWV9)
- Rickettsia africae (strain ESF-5): lpxK (C3PLI9)
- Rickettsia akari (strain Hartford): lpxK (A8GPM5)
- Rickettsia bellii (strain OSU 85-389): lpxK (A8GXU5)
- Rickettsia bellii (strain RML369-C): lpxK (Q1RK48)
- Rickettsia canadensis (strain McKiel): lpxK (A8EZT1)
- Rickettsia conorii (strain ATCC VR-613 / Malish 7): lpxK (Q92GN1)
- Rickettsia felis (strain ATCC VR-1525 / URRWXCal2) (Rickettsia azadi): lpxK (Q4UN11)
- Rickettsia massiliae (strain Mtu5): lpxK (A8F2K3)
- Rickettsia montanensis: lpxK (P58186)
- Rickettsia peacockii (strain Rustic): lpxK (C4K0S8)
- Rickettsia prowazekii (strain Madrid E): lpxK (Q9ZCL0)
- Rickettsia rickettsii: lpxK (P58187)
- Rickettsia rickettsii (strain Iowa): lpxK (B0BUY7)
- Rickettsia rickettsii (strain Sheila Smith): lpxK (A8GTE9)
- Rickettsia typhi (strain ATCC VR-144 / Wilmington): lpxK (P58188)
- Roseobacter denitrificans (strain ATCC 33942 / OCh 114) (Erythrobacter sp. (strain OCh 114)) (Roseobacter denitrificans): lpxK (Q16DC4)
- Ruegeria pomeroyi (strain ATCC 700808 / DSM 15171 / DSS-3) (Silicibacter pomeroyi): lpxK (Q5LMW7)
- Ruegeria sp. (strain TM1040) (Silicibacter sp.): lpxK (Q1GD92)
- Ruthia magnifica subsp. Calyptogena magnifica: lpxK (A1AXA3)
- Saccharophagus degradans (strain 2-40 / ATCC 43961 / DSM 17024): lpxK (Q21J10)
- Salmonella agona (strain SL483): lpxK (B5F168)
- Salmonella arizonae (strain ATCC BAA-731 / CDC346-86 / RSK2980): lpxK (A9MHW7)
- Salmonella choleraesuis (strain SC-B67): lpxK (Q57R13)
- Salmonella dublin (strain CT_02021853): lpxK (B5FQ58)
- Salmonella enteritidis PT4 (strain P125109): lpxK (B5QZB9)
- Salmonella gallinarum (strain 287/91 / NCTC 13346): lpxK (B5R8K2)
- Salmonella heidelberg (strain SL476): lpxK (B4TDQ2)
- Salmonella newport (strain SL254): lpxK (B4T149)
- Salmonella paratyphi A (strain AKU_12601): lpxK (B5BBP3)
- Salmonella paratyphi A (strain ATCC 9150 / SARB42): lpxK (Q5PGH1)
- Salmonella paratyphi B (strain ATCC BAA-1250 / SPB7): lpxK (A9N7U7)
- Salmonella paratyphi C (strain RKS4594): lpxK (C0PXV2)
- Salmonella schwarzengrund (strain CVM19633): lpxK (B4TRU7)
- Salmonella typhi: lpxK (Q8Z801)
- Salmonella typhimurium (strain LT2 / SGSC1412 / ATCC 700720): lpxK (Q8ZQC2)
- Serratia proteamaculans (strain 568): lpxK (A8GCH7)
- Shewanella amazonensis (strain ATCC BAA-1098 / SB2B): lpxK (A1S589)
- Shewanella baltica (strain OS155 / ATCC BAA-1091): lpxK (A3D382)
- Shewanella baltica (strain OS185): lpxK (A6WLX5)
- Shewanella baltica (strain OS195): lpxK (A9KXE0)
- Shewanella denitrificans (strain OS217 / ATCC BAA-1090 / DSM 15013): lpxK (Q12M47)
- Shewanella frigidimarina (strain NCIMB 400): lpxK (Q080T3)
- Shewanella halifaxensis (strain HAW-EB4): lpxK (B0TK43)
- Shewanella loihica (strain ATCC BAA-1088 / PV-4): lpxK (A3QDF8)
- Shewanella oneidensis (strain ATCC 700550 / JCM 31522 / CIP 106686 / LMG 19005 / NCIMB 14063 / MR-1): lpxK (Q8EDF1)
- Shewanella pealeana (strain ATCC 700345 / ANG-SQ1): lpxK (A8H3F7)
- Shewanella piezotolerans (strain WP3 / JCM 13877): lpxK (B8CNQ5)
- Shewanella putrefaciens (strain CN-32 / ATCC BAA-453): lpxK (A4Y5Q0)
- Shewanella sediminis (strain HAW-EB3): lpxK (A8FX59)
- Shewanella sp. (strain ANA-3): lpxK (A0KYE1)
- Shewanella sp. (strain MR-4): lpxK (Q0HHH5)
- Shewanella sp. (strain MR-7): lpxK (Q0HTS9)
- Shewanella sp. (strain W3-18-1): lpxK (A1RL20)
- Shewanella woodyi (strain ATCC 51908 / MS32): lpxK (B1KNM7)
- Shigella boydii serotype 18 (strain CDC 3083-94 / BS512): lpxK (B2TUG4)
- Shigella boydii serotype 4 (strain Sb227): lpxK (Q31YT5)
- Shigella dysenteriae serotype 1 (strain Sd197): lpxK (Q32E35)
- Shigella flexneri: lpxK (Q83RY7)
- Shigella flexneri serotype 5b (strain 8401): lpxK (Q0SX00)
- Shigella sonnei (strain Ss046): lpxK (Q3Z3K6)
- Sinorhizobium fredii (strain NBRC 101917 / NGR234): lpxK (C3MGV8)
- Sinorhizobium medicae (strain WSM419) (Ensifer medicae): lpxK (A6U6K3)
- Sodalis glossinidius (strain morsitans): lpxK (Q2NUA4)
- Stenotrophomonas maltophilia (strain K279a): lpxK (B2FK22)
- Stenotrophomonas maltophilia (strain R551-3): lpxK (B4SQP9)
- Stutzerimonas stutzeri (strain A1501) (Pseudomonas stutzeri): lpxK (A4VMT5)
- Syntrophobacter fumaroxidans (strain DSM 10017 / MPOB): lpxK (A0LF44)
- Syntrophotalea carbinolica (strain DSM 2380 / NBRC 103641 / GraBd1) (Pelobacter carbinolicus): lpxK (Q3A547)
- Syntrophus aciditrophicus (strain SB): lpxK (Q2LVL1)
- Thiobacillus denitrificans (strain ATCC 25259 / T1): lpxK (Q3SIR4)
- Tolumonas auensis (strain DSM 9187 / NBRC 110442 / TA 4): lpxK (C4L8W2)
- Verminephrobacter eiseniae (strain EF01-2): lpxK (A1WSH4)
- Vesicomyosocius okutanii subsp. Calyptogena okutanii (strain HA): lpxK (A5CVZ9)
- Vibrio atlanticus (strain LGP32) (Vibrio splendidus (strain Mel32)): lpxK (B7VH37)
- Vibrio campbellii (strain ATCC BAA-1116): lpxK (A7MV09)
- Vibrio cholerae serotype O1 (strain ATCC 39315 / El Tor Inaba N16961): lpxK (Q9KQX0)
- Vibrio cholerae serotype O1 (strain ATCC 39541 / Classical Ogawa 395 / O395): lpxK (A5F728)
- Vibrio parahaemolyticus serotype O3:K6 (strain RIMD 2210633): lpxK (Q87R15)
- Vibrio vulnificus (strain CMCP6): lpxK (Q8DAV1)
- Vibrio vulnificus (strain YJ016): lpxK (Q7MJ08)
- Wigglesworthia glossinidia brevipalpis: lpxK (Q8D2U9)
- Wolinella succinogenes (strain ATCC 29543 / DSM 1740 / CCUG 13145 / JCM 31913 / LMG 7466 / NCTC 11488 / FDC 602W) (Vibrio succinogenes): lpxK (Q7MSR3)
- Xanthobacter versatilis: lpxK (A7IFD6)
- Xanthomonas campestris pv. campestris (strain 8004): lpxK (Q4UV64)
- Xanthomonas campestris pv. campestris (strain ATCC 33913 / DSM 3586 / NCPPB 528 / LMG 568 / P 25): lpxK (Q8P8W5)
- Xanthomonas campestris pv. campestris (strain B100): lpxK (B0RSH9)
- Xanthomonas citri pv. citri (strain 306): lpxK (Q8PKS4)
- Xanthomonas euvesicatoria pv. vesicatoria (strain 85-10) (Xanthomonas campestris pv. vesicatoria): lpxK (Q3BTC7)
- Xanthomonas oryzae pv. oryzae (strain KACC10331 / KXO85): lpxK (Q5H0H1)
- Xanthomonas oryzae pv. oryzae (strain MAFF 311018): lpxK (Q2P3E8)
- Xanthomonas oryzae pv. oryzae (strain PXO99A): lpxK (B2SKI3)
- Xylella fastidiosa (strain 9a5c): lpxK (Q9PEE6)
- Xylella fastidiosa (strain M12): lpxK (B0U4R4)
- Xylella fastidiosa (strain M23): lpxK (B2I804)
- Xylella fastidiosa (strain Temecula1 / ATCC 700964): lpxK (Q87EE9)
- Yersinia enterocolitica serotype O:8 / biotype 1B (strain NCTC 13174 / 8081): lpxK (A1JMK0)
- Yersinia pestis: lpxK (Q8ZGA8)
- Yersinia pestis (strain Pestoides F): lpxK (A4TN12)
- Yersinia pestis bv. Antiqua (strain Angola): lpxK (A9R7I8)
- Yersinia pestis bv. Antiqua (strain Antiqua): lpxK (Q1CA67)
- Yersinia pestis bv. Antiqua (strain Nepal516): lpxK (Q1CGH1)
- Yersinia pseudotuberculosis serotype I (strain IP32953): lpxK (Q66CI2)
- Yersinia pseudotuberculosis serotype IB (strain PB1/+): lpxK (B2KA30)
- Yersinia pseudotuberculosis serotype O:1b (strain IP 31758): lpxK (A7FJW3)
- Yersinia pseudotuberculosis serotype O:3 (strain YPIII): lpxK (B1JRD3)
